Class: enzyme

Ligands:
Approved drug: lonafarnib (inhibitor, inhibition; pIC50 8.7; human; PMID 9810004)

Target: HRAS
Family: RAS subfamily
Genes: human HRAS; mouse Hras; rat Hras